Data slicing and pathway enrichment analysis
Integration of extracellular RNA profiling data using metadata, biomedical ontologies and Linked Data technologies. Sai Lakshmi Subramanian, et al. J Extracell Vesicles. 2015;4:10.3402/jev.v4.27497. PMC4553261, F1

Data slicing and pathway enrichment analysis. This illustration is based on a hypothetical example of sequencing-based exRNA profiling of cerebrospinal fluid (CSF) from a brain tumour patient. Based on metadata about the selected samples, (a) “data slice” is extracted for further downstream analysis using pathway/network modules to detect activation of a metastatic brain tumour pathway. Panel b details selection of samples for profiling and inclusion in the exRNA Atlas using sample (CSF) and disease (CNS neoplasm) ontology traversals. Panel c details sequencing assay selection process using assay and experiment ontology traversals. The highlighted ontologies “CNS neoplasm” and “sequencing assay” are examples of terms that occur within an “ontology slim.” Ontology traversal in panel d identifies RNA species of interest. (a) “Data slice” defined by selections (b–d) is analysed to obtain a set of exRNA genes that show a pattern of coordinated changes. The metastatic brain tumour pathway (www.wikipathways.org/index.php/Pathway:WP2249) in panel e shows enrichment for the exRNA genes overexpressed in this hypothetical case.

Automatic matches of the figure's words to Homo sapiens gene names (unchecked): MT-CO2, APP, AN, SET
